NEMO signalling mechanism is depicted in the context of the TNFR receptor-mediated classical NFKB pathway
NEMO/IKKγ: Emerging player in the NF-κB pathway and potential therapeutic target in inflammation. Chowdhury Forhadul Karim, et al. Inflammation. 2026 Apr 1;49(1). PMC13171945, F2

The NEMO signalling mechanism is depicted in the context of the TNFR receptor-mediated classical NF-κB pathway. Created in BioRender. Karim, C. (2026) https://BioRender.com/7t476k6

Candidate Homo sapiens genes, from OCR of the figure and alias matching: TRAF2, TRAF3, RIPK1, TAB2, TAB3, RELA, CCL2, ICAM1
